Protein: EIF4E (eukaryotic translation initiation factor 4E)
Species: Homo sapiens
Database: PhosphoSitePlus regulatory sites
Protein type: Translation; Translation initiation
UniProt: P06730

Modified sites with a known effect (3):
- K159 ubiquitylation: AVVNVRAkGDKIAIW | domain IF4E | function: protein degradation; molecular association, regulation; phosphorylation | process: translation, altered | protein binding: eIF4G (disrupted) | note: inhibits phosphorylation | PMID 16720573
- S209 phosphorylation: DTATKSGsTTKNRFV | function: activity, induced; sumoylation; protein degradation; molecular association, regulation; enzymatic activity, induced | process: carcinogenesis, induced; translation, altered; cell growth, induced; apoptosis, inhibited; translation, induced; cell growth, altered | protein binding: 4E-T (induced); 4E-BP1 (disrupted) | other binding: RNA (induced); RNA (disrupted) | note: Inhibits PEDV cell attachment and entry | PMID 15574771; 16540463; 19934253; 20008839; 25915158; 25923732; 28745319; 31903169; 32981220; 34012509; 36840478; 37747887; 38299843
- T210 phosphorylation: TATKSGStTKNRFVV | process: cell growth, altered | note: S209A/T210A mutant showed reduced transport of cyclin D1 mRNA from nucleus to cytoplasm.  eiF4E cellular distribution not affected by phosphorylation. | PMID 15574771
